MNXR122333: RXN-8442.c

Reaction: beta-D-ribosylnicotinate (MNXM1102169) + phosphate (MNXM9) = D-ribulose 1-phosphate (MNXM1368536) + H(+) (MNXM1) + nicotinate (MNXM274)
Mass and charge balanced.
EC numbers: 2.4.2; 2.4.2.-

The same reaction in each source database:
- MetaCyc RXN-8442: H+ + nicotinate + D-ribulose 1-phosphate => beta-D-ribosylnicotinate + phosphate
- ModelSEED rxn24928 (RXN-8442.c): H+ + Niacin + D-ribulose-1-P = Phosphate + Nicotinate D-ribonucleoside
